# Myogenic regulatory family
Organism: Homo sapiens
Source: HGNC, mainclass

Members (4):
- MYF5, MYF6, MYOD1, MYOG